A KEGG ortholog group

Functional classification:
* KEGG Orthology (KO) > Brite Hierarchies > Protein families: genetic information processing > Chromosome and associated proteins
* Chromosome and associated proteins > Eukaryotic type > Histone modification proteins > HDAC complexes > Sin3A-HDAC complex

This ortholog is histone deacetylase complex subunit SAP130.
KEGG ortholog K19192
Symbol: SAP130

Genes in model organisms:
* Homo sapiens (human): SAP130
* Mus musculus (house mouse): Sap130
* Drosophila melanogaster (fruit fly): Sap130
* Rattus norvegicus (rat): Sap130
* Danio rerio (zebrafish): sap130a, sap130b

References:
* Fleischer TC et al. Identification and characterization of three new components of the mSin3A corepressor complex. Mol Cell Biol 23:3456-67 (2003) doi:10.1128/MCB.23.10.3456-3467.2003
